# Hop2-Mnd1 complex
Organism: Mus musculus
Source: CORUM 5.0

Subunits:
1. Mnd1
2. Psmc3ip